# SLC2A1 (solute carrier family 2 member 1)

Organism: Homo sapiens
Source: PhosphoSitePlus regulatory sites

Modified sites with a known effect (1):
- S490 phosphorylation: FHPLGADsQV_____ | function: activity, induced; molecular association, regulation; intracellular localization | process: carcinogenesis, induced; cell motility, induced; translation, induced; signaling pathway regulation | protein binding: GIPC1 (induced) | note: Increased glucose and DHA transport, increased cell surface expression of GLUT1; induce PKM2 activation and glycolysis | PMID 23776597; 30799198

Protein type: Membrane protein, integral; Membrane protein, multi-pass; Transporter; Transporter, SLC family
UniProt: P11166
